# C1x-C2x:*-*:C1x+C1y-C1x+C2y; C1y-C2y:*-*:C1x+C1x+C5a-C1x+C2x+C5a
KEGG reaction class RC02035 (atom-type changes at the reaction centre, the different atoms and the matched atoms)

Substrate-product pairs:
  Cyclohex-1-ene-1-carbonyl-CoA / Cyclohexane-1-carbonyl-CoA

Reactions:
  Cyclohexane-1-carbonyl-CoA + Acceptor <=> Cyclohex-1-ene-1-carbonyl-CoA + Reduced acceptor (R05619)
  Cyclohexane-1-carbonyl-CoA + Electron-transferring flavoprotein <=> Cyclohex-1-ene-1-carbonyl-CoA + Reduced electron-transferring flavoprotein (R10601)
  Cyclohexane-1-carbonyl-CoA + NADP+ <=> Cyclohex-1-ene-1-carbonyl-CoA + NADPH + H+ (R12453)

Pathways:
  Benzoate degradation (rn00362)
  Metabolic pathways (rn01100)
  Microbial metabolism in diverse environments (rn01120)

Orthologs:
  cyclohexanecarboxyl-CoA dehydrogenase [EC:1.3.99.-] (K04117)
  cyclohexane-1-carbonyl-CoA dehydrogenase [EC:1.3.8.11] (K19067)
